Compound: 3,22-Dimethyl-1,2,23,24-tetradehydro-2,3,22,23-tetrahydrosqualene
KEGG compound C20412

## Properties
* Formula: C32H54
* Exact mass: 438.4226
* Mol weight: 438.77

## Reactions
* S-Adenosyl-L-methionine + 3-Methyl-1,2-didehydro-2,3-dihydrosqualene <=> S-Adenosyl-L-homocysteine + 3,22-Dimethyl-1,2,23,24-tetradehydro-2,3,22,23-tetrahydrosqualene (R10168, EC 2.1.1.262)
* 2 S-Adenosyl-L-methionine + Squalene <=> 2 S-Adenosyl-L-homocysteine + 3,22-Dimethyl-1,2,23,24-tetradehydro-2,3,22,23-tetrahydrosqualene (R10169, EC 2.1.1.262)

## Cross-references
* PubChem: 163312149
